MNXR149165: [Protein]-L-serine epimerase

Reaction: Protein serine (MNXM728743) = omega-Agatoxin IVB (MNXM737053)
Mass and charge balanced.
EC numbers: 5.1.1.16 (protein-serine epimerase)

The same reaction in each source database:
- ModelSEED rxn06870 ([Protein]-L-serine epimerase; R05175): Protein serine = [Protein]-D-serine
